Organism: Marinobacter nauticus (strain ATCC 700491 / DSM 11845 / VT8) (Marinobacter aquaeolei)

Sub-pathway: L-tryptophan from chorismate
Step 2 of 5: Anthranilate phosphoribosyltransferase, gene trpD (Maqu_3519), UniProt A1U6H0, EC 2.4.2.18
  N-(5-phospho-beta-D-ribosyl)anthranilate + diphosphate = 5-phospho-alpha-D-ribose 1-diphosphate + anthranilate [RHEA:11768]
  Cofactors: Mg(2+)
  Function: Catalyzes the transfer of the phosphoribosyl group of 5-phosphorylribose-1-pyrophosphate (PRPP) to anthranilate to yield N-(5'-phosphoribosyl)-anthranilate (PRA).
  Evidence for the pathway: by sequence model
Step 3 of 5: N-(5'-phosphoribosyl)anthranilate isomerase, gene trpF (Maqu_1559), UniProt A1U0X4, EC 5.3.1.24
  N-(5-phospho-beta-D-ribosyl)anthranilate = 1-(2-carboxyphenylamino)-1-deoxy-D-ribulose 5-phosphate [RHEA:21540]
  Evidence for the pathway: by sequence model
Step 5 of 5: Tryptophan synthase alpha chain, gene trpA (Maqu_1557), UniProt A1U0X2, EC 4.2.1.20
  (1S,2R)-1-C-(indol-3-yl)glycerol 3-phosphate + L-serine = D-glyceraldehyde 3-phosphate + L-tryptophan + H2O [RHEA:10532]
  Function: The alpha subunit is responsible for the aldol cleavage of indoleglycerol phosphate to indole and glyceraldehyde 3-phosphate.
  Evidence for the pathway: by sequence model

Pathway: L-tryptophan biosynthesis (amino-acid biosynthesis) in Marinobacter nauticus (strain ATCC 700491 / DSM 11845 / VT8) (Marinobacter aquaeolei).
